Automatic matches of the figure's words to Homo sapiens gene names (unchecked): NOTCH1, HEY, PTGS2, MMP9, VEGFA

Caption: The proposed mechanism how aspartate β-hydroxylase (ASPH) may affect the progression of pancreatic cancer (PC) through the activation of Notch signaling pathway []. ASPH catalyzes the hydroxylation of aspartyl and asparaginyl residues present in epidermal growth factor (EGF)-like domains of Notch receptors and ligands. The C-terminal catalytic domain of ASPH contains the amino acid (AA) sequence M670HPGTHM675. After ASPH overexpression is induced, the enzyme interacts with the EGF-like repeats in Notch receptor extracellular domain (ECD), promoting the interaction between Notch receptor and its ligand (e.g., Jagged [JAG]). The receptor-ligand interaction induces a conformational change of the Notch receptor, leading to S2 and S3 cleavage. The S3 cleavage releases the active Notch intracellular domain (NICD) from the plasma membrane, which then enters the nucleus and mediates the conversion of the CSL [CBF1–Su(H)–LAG1] repressor complex into a transcriptional activation complex and the recruitment of mastermind-like 1 (MAML1) coactivator protein, leading to the transcriptional activation of a number of downstream target genes, including those from hairy and enhancer of split (HES) and hairy-related transcription factor (HRT or HEY) families, cyclin D1 (CCND1), c-myc, cyclooxygenase-2 or prostaglandin-endoperoxide synthase 2 (PTGS2), matrix metalloproteinase-9 (MMP9) and vascular endothelial growth factor (VEGFA).
Paper: Recent advances in research on aspartate β-hydroxylase (ASPH) in pancreatic cancer: A brief update. Guofang Hou, et al. Bosn J Basic Med Sci. 2018 Nov;18(4):297-304. PMC6252103, F2
Pathway figure: aspartate Beta-hydroxylase (ASPH) may affect the progression of pancreatic cancer through the activation of Notch signaling pathway
